Pathway figure: p21 is regulated by multiple pathways
Paper: Function of p21 and its therapeutic effects in esophageal cancer. Lei Wang, et al. Oncol Lett. 2021 Feb;21(2):136. PMC7798030, F2
Text mining of the figure suggests these Homo sapiens genes: KLF5, KLF4, ECRG4, SOX6, PCNA, USP11

Caption: p21 is regulated by multiple pathways. It was found that p21 is a key factor in esophageal cancer cells. Through the control of p21, the regulation of cell proliferation, senescence and apoptosis may be achieved. The pathway indicated by the black line has not been confirmed in esophageal cancer cells. The main purpose was to highlight the double-sidedness of p21, and this double-sidedness is often associated with the localization of p21 in the cell.
